Curated chemical-gene interactions, Comparative Toxicogenomics Database
Organism: Macaca fascicularis

Interactions in context:
- [the compound co-treated with 1-Methyl-4-phenyl-1,2,3,6-tetrahydropyridine] results in decreased expression of BDNF protein (PMID 20014115)

Compound: benserazide, levodopa drug combination (MeSH C005177)
